Using MbtH-like proteins to alter substrate profile of a nonribosomal peptide adenylation enzyme
Using MbtH-like proteins to alter substrate profile of a nonribosomal peptide adenylation enzyme. Shogo Mori, et al. Chembiochem. 2018 Oct 18;19(20):2186-2194. PMC6439349, SF1

The function of TioK and abbreviated biosynthetic pathway for thiocoraline production.[, ] The previously characterized enzymes (TioQ,[] TioJ/FabC,[] TioN,[] and TioS[, ]) are in black, whereas the yet to be biochemically investigated enzymes are in grey.
